Pathway: dimethylallyl diphosphate biosynthesis
Organism: Roseobacter denitrificans (strain ATCC 33942 / OCh 114) (Erythrobacter sp. (strain OCh 114)) (Roseobacter denitrificans)

Class: Isoprenoid biosynthesis

Sub-pathway: dimethylallyl diphosphate from (2E)-4-hydroxy-3-methylbutenyl diphosphate
Step 1 of 1: 4-hydroxy-3-methylbut-2-enyl diphosphate reductase, gene ispH (RD1_1355), UniProt Q16AJ6, EC 1.17.7.4
  isopentenyl diphosphate + 2 oxidized [2Fe-2S]-[ferredoxin] + H2O = (2E)-4-hydroxy-3-methylbut-2-enyl diphosphate + 2 reduced [2Fe-2S]-[ferredoxin] + 2 H(+) [RHEA:24488]
  dimethylallyl diphosphate + 2 oxidized [2Fe-2S]-[ferredoxin] + H2O = (2E)-4-hydroxy-3-methylbut-2-enyl diphosphate + 2 reduced [2Fe-2S]-[ferredoxin] + 2 H(+) [RHEA:24825]
  Cofactors: [4Fe-4S] cluster
  Evidence for the pathway: by sequence model

Sub-pathway: dimethylallyl diphosphate from isopentenyl diphosphate
Step 1 of 1: Isopentenyl-diphosphate Delta-isomerase, gene idi (RD1_0147), UniProt Q16DR2, EC 5.3.3.2
  isopentenyl diphosphate = dimethylallyl diphosphate [RHEA:23284]
  Cofactors: Mg(2+), Mn(2+)
  Location: Cytoplasm
  Function: Catalyzes the 1,3-allylic rearrangement of the homoallylic substrate isopentenyl (IPP) to its highly electrophilic allylic isomer, dimethylallyl diphosphate (DMAPP).
  Evidence for the pathway: by sequence model
